Retinoid signaling pathways leading to lung cancer stem cell (CSC) differentiation and cell cycle arrest
The potential of retinoids for combination therapy of lung cancer: Updates and future directions. Surya Kant Tripathi, et al. Pharmacol Res. ;147:104331-104331. PMC7066582, Fig. 3

Retinol binds with retinol binding protein (RBP) and translocates into lung cancer cells by retinoic acid gene 6 (STRA6) receptor mediated endocytosis or diffusion. Inside the cell, it interacts with cellular retinol binding protein (CRBP) and oxidizes into RA by enzyme retinol dehydrogenase (RDH). RA inhibits the EGFR/Wnt pathways via activation of transcription factor GATA-binding factor 6 (GATA6). GATA6 upregulates the expression of (SEPTB), mucin4 (MUC4), frizzled class receptor 2 (FZD2) and downregulates the expression of epidermal growth factor receptor (EGFR), catenin beta (CTNNB), and cyclin D1. Importantly, EGFR and CTNNB downregulation inhibit the activation of the Wnt signaling pathway; however, downregulation of cyclin D1 promotes lung CSC differentiation and cell cycle arrest. Furthermore, RA alone may promote cancer cell survival, proliferation, migration, and invasion via activation of PI3-Akt/ERK pathways. Combinatorial treatment of RA with PI3K/ERK inhibitors represses these pro-cancer effects of RA in lung tumours.

Text mining of the figure suggests these Homo sapiens genes: STRA6, RARA, GATA6, CCND1, MUC4, EGFR, FZD2, RARB
